Left side:
- chlorohydroquinone: CHEBI:27675; formula C6H5ClO2, charge 0; SMILES Oc1ccc(O)c(Cl)c1
- O2 [dioxygen]: CHEBI:15379; formula O2, charge 0; SMILES O=O
Right side:
- 5-chlorocarbonyl-4-hydroxy-penta-2,4-dienoate: CHEBI:140625; formula C6H4ClO4, charge -1; SMILES O=C([O-])C=CC(O)=CC(=O)Cl
- H(+) [hydron]: CHEBI:15378; formula H, charge 1; SMILES [H+]
Reaction SMILES (left to right): OC1=CC(Cl)=C(O)C=C1.O=O>>O=C([O-])C=CC(O)=CC(=O)Cl.[H+]
Status: approved, chemically balanced.

Enzymes curated in Swiss-Prot (1 proteins, 1 organisms):
- Sphingobium indicum (strain DSM 16413 / CCM 7287 / MTCC 6362 / UT26 / NBRC 101211 / UT26S) (Sphingobium japonicum): linE, Chlorohydroquinone/hydroquinone 1,2-dioxygenase (Q9WXE6; experimental; PMID:10542173)

Literature: PMID:10542173, PMID:15659662

These participants make up RHEA:16761: chlorohydroquinone + O2 = 5-chlorocarbonyl-4-hydroxy-penta-2,4-dienoate + H(+)
Cross-references: MetaCyc LINE-RXN
